Biotransformation rule bt0082: 2-Ketocarboxylate -> Carboxylate + CO2 (EAWAG-BBD)

Aerobic Likelihood: Neutral
EAWAG-BBD Reaction(s):
- 4-Hydroxy-3-nitrophenylpyruvate (Oc1ccc(CC(=O)C([O-])=O)cc1[N+]([O-])=O) + 1/2 O2 => 4-Hydroxy-3-nitrophenylacetate (Oc1ccc(CC([O-])=O)cc1[N+]([O-])=O) + CO2; catalysed by 4-hydroxy-3-nitrophenylpyruvate oxidase (EC 1.2.3.-); reference: Nishino SF, Spain JC. Appl Environ Microbiol (2006) 72(2): 1040-4.
- 4-Hydroxyphenylpyruvate (Oc1ccc(CC(=O)C([O-])=O)cc1) + O2 => Homogentisate (Oc1ccc(O)c(CC([O-])=O)c1) + CO2; catalysed by 4-hydroxyphenylpyruvate dioxygenase (EC 1.13.11.27); rule bt0234: 2,5-unsubstituted 4-Hydroxyphenylacetate derivative to 2,5-Dihydroxyphenylacetate derivative; reference: Ruetschi U, Odelhog B, Lindstedt S, Barros-Soderling J, Persson B, Jornvall H. Eur J Biochem (1992) 205(2): 459-66.
- 4-Hydroxyphenylpyruvate (Oc1ccc(CC(=O)C([O-])=O)cc1) + 1/2O2 => 4-Hydroxyphenylacetate (Oc1ccc(CC([O-])=O)cc1) + CO2; catalysed by 4-hydroxyphenylpyruvate oxidase (EC 1.2.3.13); reference: Blakley ER. Can J Microbiol (1977) 23(9): 1128-39.
- 2-Oxobutanoate (CCC(=O)C([O-])=O) + CoA + Oxidizedferredoxin => Propanoyl-CoA (CCC(=O)SCCNC(=O)CCNC(=O)C(O)C(C)(C)COP(O)(=O)OP(O)(=O)OCC1OC(C(O)C1OP(O)(O)=O)n1cnc2c(N)ncnc12) + CO2 + Reducedferredoxin; catalysed by 2-oxobutyrate synthase (EC 1.2.7.2); reference: Bush RS, Sauer FD. Biochem J (1976) 157(2): 325-31.
Comments:
After decarboxylation, some 2-ketocarboxylates transiently form an aldehyde, but this is quickly oxidized to the carboxylate. Others directly form the carboxylate, and the carboxylate is shown here. The rule does not decarboxylate 2-oxoacids that are cleaved to remove pyruvate or similar compounds rather than CO2, such as 2-oxo-3-ene, 2-oxo-4-imine, and 2,4-dioxo acids.
Similarities:
bt0051: 2- or 3- substituted Carboxylate --> RH + CO2
Enzymes whose known reactions match this rule in silico (enviLink): indole-3-pyruvate monooxygenase (EC 1.14.13.168); branched-chain alpha-keto acid dehydrogenase system (EC 1.2.1.25); oxoglutarate dehydrogenase (NADP+) (EC 1.2.1.52); phenylglyoxylate dehydrogenase (acylating) (EC 1.2.1.58); 4-hydroxy-3-nitrophenylpyruvate oxidase (EC 1.2.3.-); 4-hydroxyphenylpyruvate oxidase (EC 1.2.3.13); 2-oxobutyrate synthase (EC 1.2.7.1); formate C-acetyltransferase (EC 2.3.1.54).